Reaction: S-adenosyl-L-homocysteine + a 2'-O-methylcytidine56 in tRNA + H(+) = S-adenosyl-L-methionine + a cytidine 56 in tRNA
Mass and charge balanced.

The same reaction in each source database:
- MetaCyc: S-adenosyl-L-methionine + a cytidine 56 in tRNA => a 2'-O-methylcytidine56 in tRNA + S-adenosyl-L-homocysteine + H+
- ModelSEED: S-Adenosyl-L-methionine + Cytidine-56-tRNAs = S-Adenosyl-homocysteine + H+ + 2-O-methylcytidine-56-tRNAs

Names: S-adenosyl-L-methionine:tRNA (cytidine56-2'-O)-methyltransferase; PAB1040 (gene name); RXN-11869.c; aTrm56; tRNA (cytidine56-2'-O)-methyltransferase; tRNA ribose 2'-O-methyltransferase aTrm56; tRNA (cytidine(56)-2'-O)-methyltransferase
EC numbers: 2.1.1.206 (tRNA (cytidine(56)-2'-O)-methyltransferase)
Source identifiers: MetaCyc RXN-11869, ModelSEED rxn22204
MetaNetX MNXR117204
